Phenazine biosynthesis
KEGG reference pathway map00405
Class: Metabolism > Biosynthesis of other secondary metabolites

[Pyocyanine biosynthesis, chorismate => pyocyanine (module M00835)]
Step 1: Chorismate => 2-Amino-2-deoxyisochorismate. Reaction R08956: 2-Amino-2-deoxyisochorismate + L-Glutamate <=> Chorismate + L-Glutamine [EC 2.6.1.86]. Catalysed by 2-amino-4-deoxychorismate synthase (phzE, K13063).
Step 2: 2-Amino-2-deoxyisochorismate => (5S,6S)-6-Amino-5-hydroxycyclohexa-1,3-diene-1-carboxylate. Reaction R11463: 2-Amino-2-deoxyisochorismate + H2O <=> (5S,6S)-6-Amino-5-hydroxycyclohexa-1,3-diene-1-carboxylate + Pyruvate [EC 3.3.2.15]. Catalysed by trans-2,3-dihydro-3-hydroxyanthranilic acid synthase (phzD, K20261).
Step 3: Reaction R09707: (5S,6S)-6-Amino-5-hydroxycyclohexa-1,3-diene-1-carboxylate <=> (1R,6S)-6-Amino-5-oxocyclohex-2-ene-1-carboxylate [EC 5.3.3.17]. Catalysed by trans-2,3-dihydro-3-hydroxyanthranilate isomerase (phzF, K06998).
Step 4: (1R,6S)-6-Amino-5-oxocyclohex-2-ene-1-carboxylate => (1R,5aS,6R)-4a-Hydroxy-1,4,4a,5,5a,6,9,10a-octahydrophenazine-1,6-dicarboxylate. Reaction R11568: 2 (1R,6S)-6-Amino-5-oxocyclohex-2-ene-1-carboxylate <=> (1R,5aS,6R)-4a-Hydroxy-1,4,4a,5,5a,6,9,10a-octahydrophenazine-1,6-dicarboxylate + H2O. Catalysed by phenazine biosynthesis protein (phzA_B, K20260).
Step 5: (1R,5aS,6R)-4a-Hydroxy-1,4,4a,5,5a,6,9,10a-octahydrophenazine-1,6-dicarboxylate => (1R,6R)-1,4,5,5a,6,9-Hexahydrophenazine-1,6-dicarboxylate. Reaction R11569: (1R,5aS,6R)-4a-Hydroxy-1,4,4a,5,5a,6,9,10a-octahydrophenazine-1,6-dicarboxylate <=> (1R,6R)-1,4,5,5a,6,9-Hexahydrophenazine-1,6-dicarboxylate + H2O. Catalysed by phenazine biosynthesis protein (phzA_B, K20260).
Step 6: (1R,6R)-1,4,5,5a,6,9-Hexahydrophenazine-1,6-dicarboxylate => (1R,10aS)-1,4,10,10a-Tetrahydrophenazine-1-carboxylate. Reaction R11570: (1R,6R)-1,4,5,5a,6,9-Hexahydrophenazine-1,6-dicarboxylate + Oxygen <=> (1R,10aS)-1,4,10,10a-Tetrahydrophenazine-1-carboxylate + Hydrogen peroxide + CO2. Non-enzymatic.
Step 7: (1R,10aS)-1,4,10,10a-Tetrahydrophenazine-1-carboxylate => (10aS)-10,10a-Dihydrophenazine-1-carboxylate. Reaction R11491: (1R,10aS)-1,4,10,10a-Tetrahydrophenazine-1-carboxylate + Oxygen <=> (10aS)-10,10a-Dihydrophenazine-1-carboxylate + Hydrogen peroxide [EC 1.10.3.16]. Catalysed by dihydrophenazinedicarboxylate synthase (phzG, K20262).
Step 8: Reaction R11576: (10aS)-10,10a-Dihydrophenazine-1-carboxylate <=> 5,10-Dihydrophenazine-1-carboxylate. Non-enzymatic.
Step 9: 5,10-Dihydrophenazine-1-carboxylate => Phenazine-1-carboxylate. Reaction R11577: 5,10-Dihydrophenazine-1-carboxylate + Oxygen <=> Phenazine-1-carboxylate + Hydrogen peroxide. Non-enzymatic.
Step 10: Phenazine-1-carboxylate => 5-Methylphenazine-1-carboxylate. Reaction R11533: S-Adenosyl-L-methionine + Phenazine-1-carboxylate + H+ <=> S-Adenosyl-L-homocysteine + 5-Methylphenazine-1-carboxylate [EC 2.1.1.327]. Catalysed by phenazine-1-carboxylate N-methyltransferase (phzM, K21103).
Step 11: 5-Methylphenazine-1-carboxylate => Pyocyanine. Reaction R11346: 5-Methylphenazine-1-carboxylate + NADH + Oxygen <=> Pyocyanine + NAD+ + CO2 + H2O [EC 1.14.13.218]. Catalysed by 5-methylphenazine-1-carboxylate 1-monooxygenase (phzS, K20940).

[PQS (Pseudomonas quinolone signal) biosynthesis, anthranilate (+ octanoyl-CoA) => HHQ => PQS (module M01065)]
Step 1: Anthranilate => Anthraniloyl-CoA. Reaction R00982: ATP + Anthranilate + CoA <=> AMP + Diphosphate + Anthraniloyl-CoA [EC 6.2.1.32]. Catalysed by anthranilate-CoA ligase (pqsA, K18000).
Step 2: Anthraniloyl-CoA => S-Anthraniloyl-L-cysteinyl-protein. Reaction R11586: Anthraniloyl-CoA + L-Cysteinyl-protein <=> S-Anthraniloyl-L-cysteinyl-protein + CoA [EC 2.3.1.262]. Catalysed by anthraniloyl-CoA anthraniloyltransferase (pqsD, K18003).
Step 3: S-Anthraniloyl-L-cysteinyl-protein => (2-Aminobenzoyl)acetyl-CoA. Reaction R11587: S-Anthraniloyl-L-cysteinyl-protein + Malonyl-CoA <=> (2-Aminobenzoyl)acetyl-CoA + CO2 + S-Anthraniloyl-L-cysteinyl-protein [EC 2.3.1.262]. Catalysed by anthraniloyl-CoA anthraniloyltransferase (pqsD, K18003).
Step 4: (2-Aminobenzoyl)acetyl-CoA => (2-Aminobenzoyl)acetate. Reaction R11542: (2-Aminobenzoyl)acetyl-CoA + H2O <=> (2-Aminobenzoyl)acetate + CoA [EC 3.1.2.32]. Catalysed by 2-aminobenzoylacetyl-CoA thioesterase (pqsE, K20257).
Step 5: New starting compound: Octanoyl-CoA => S-Octanoyl-L-cysteinyl-protein. Reaction R10590: Octanoyl-CoA + L-Cysteinyl-protein <=> S-Octanoyl-L-cysteinyl-protein + CoA [EC 2.3.1.230]. Catalysed by 2-heptyl-4(1H)-quinolone synthase subunit PqsB (pqsB, K18001); 2-heptyl-4(1H)-quinolone synthase subunit PqsC (pqsC, K18002).
Step 6: S-Octanoyl-L-cysteinyl-protein + (2-Aminobenzoyl)acetate => 1-(2-Aminophenyl)decane-1,3-dione. Reaction R11589: S-Octanoyl-L-cysteinyl-protein + (2-Aminobenzoyl)acetate <=> 1-(2-Aminophenyl)decane-1,3-dione + CO2 + L-Cysteinyl-protein [EC 2.3.1.230]. Catalysed by 2-heptyl-4(1H)-quinolone synthase subunit PqsB (pqsB, K18001); 2-heptyl-4(1H)-quinolone synthase subunit PqsC (pqsC, K18002).
Step 7: 1-(2-Aminophenyl)decane-1,3-dione => 2-Heptyl-4(1H)-quinolone. Reaction R11590: 1-(2-Aminophenyl)decane-1,3-dione <=> 2-Heptyl-4(1H)-quinolone + H2O [EC 2.3.1.230]. Catalysed by 2-heptyl-4(1H)-quinolone synthase subunit PqsB (pqsB, K18001); 2-heptyl-4(1H)-quinolone synthase subunit PqsC (pqsC, K18002).
Step 8: 2-Heptyl-4(1H)-quinolone => 2-Heptyl-3-hydroxy-quinolone. Reaction R10467: 2-Heptyl-4(1H)-quinolone + NADH + H+ + Oxygen <=> 2-Heptyl-3-hydroxy-quinolone + NAD+ + H2O [EC 1.14.13.182]. Catalysed by 2-heptyl-3-hydroxy-4(1H)-quinolone synthase (pqsH, K17940); 2-heptyl-3-hydroxy-4(1H)-quinolone synthase (aqdB, K29171).

[PQS (Pseudomonas quinolone signal) degradation, HHQ => PQS => anthranilate (module M01066)]
Step 1: 2-Heptyl-4(1H)-quinolone => 2-Heptyl-3-hydroxy-quinolone. Reaction R10467 (pqsH, aqdB), as in step 8 of module M01065.
Step 2: 2-Heptyl-3-hydroxy-quinolone => N-Octanoylanthranilate. Reaction R13727: 2-Heptyl-3-hydroxy-quinolone + Oxygen <=> N-Octanoylanthranilate + CO [EC 1.13.11.-]. Catalysed by 2-heptyl-3-hydroxy-4(1H)-quinolone dioxygenase (aqdC, K29172).
Step 3: N-Octanoylanthranilate => Anthranilate. Reaction R13728: N-Octanoylanthranilate + H2O <=> Anthranilate + Octanoic acid [EC 3.5.1.-]. Catalysed by N-octanoylanthranilate hydrolase (aqdA, K29173).

[Further reactions]
Chorismate => Anthranilate. Reaction R00986: Chorismate + L-Glutamine <=> Anthranilate + Pyruvate + L-Glutamate [EC 4.1.3.27]. Catalysed by anthranilate synthase component I (trpE, K01657); anthranilate synthase component II (trpG, K01658). Genes: budding yeast TRP2; Arabidopsis ASA2, AT3G55870, ASA1, AT1G24807, AT1G24909, AT1G25083, AT1G25155, ASB1, AT5G57890; E. coli trpE.
(1R,6R)-1,4,5,5a,6,9-Hexahydrophenazine-1,6-dicarboxylate => (1R,10aS)-1,4,10,10a-Tetrahydrophenazine-1,6-dicarboxylate. Reaction R11489: (1R,6R)-1,4,5,5a,6,9-Hexahydrophenazine-1,6-dicarboxylate + Oxygen <=> (1R,10aS)-1,4,10,10a-Tetrahydrophenazine-1,6-dicarboxylate + Hydrogen peroxide [EC 1.10.3.16]. Catalysed by dihydrophenazinedicarboxylate synthase (phzG, K20262).
(1R,10aS)-1,4,10,10a-Tetrahydrophenazine-1,6-dicarboxylate => (5aS)-5,5a-Dihydrophenazine-1,6-dicarboxylate. Reaction R11490: (1R,10aS)-1,4,10,10a-Tetrahydrophenazine-1,6-dicarboxylate + Oxygen <=> (5aS)-5,5a-Dihydrophenazine-1,6-dicarboxylate + Hydrogen peroxide [EC 1.10.3.16]. Catalysed by dihydrophenazinedicarboxylate synthase (phzG, K20262).
Reaction R11574: (5aS)-5,5a-Dihydrophenazine-1,6-dicarboxylate <=> 5,10-Dihydrophenazine-1,6-dicarboxylate. Non-enzymatic.
5,10-Dihydrophenazine-1,6-dicarboxylate => Phenazine-1,6-dicarboxylic acid. Reaction R11575: 5,10-Dihydrophenazine-1,6-dicarboxylate + Oxygen <=> Phenazine-1,6-dicarboxylic acid + Hydrogen peroxide. Non-enzymatic.
Reaction R11571: (1R,10aS)-1,4,10,10a-Tetrahydrophenazine-1-carboxylate <=> (1R)-1,4,5,10-Tetrahydrophenazine-1-carboxylate. Non-enzymatic.
(1R)-1,4,5,10-Tetrahydrophenazine-1-carboxylate => 5,10-Dihydrophenazine-1-carboxylate. Reaction R11492: (1R)-1,4,5,10-Tetrahydrophenazine-1-carboxylate + Oxygen <=> 5,10-Dihydrophenazine-1-carboxylate + Hydrogen peroxide [EC 1.10.3.16]. Catalysed by dihydrophenazinedicarboxylate synthase (phzG, K20262).
5,10-Dihydrophenazine-1-carboxylate => 9-(Dimethylallyl)-5,10-dihydrophenazine-1-carboxylate. Reaction R10966: Dimethylallyl diphosphate + 5,10-Dihydrophenazine-1-carboxylate <=> Diphosphate + 9-(Dimethylallyl)-5,10-dihydrophenazine-1-carboxylate [EC 2.5.1.121]. Catalysed by 5,10-dihydrophenazine-1-carboxylate 9-dimethylallyltransferase (ppzP, K21338).
(1R)-1,4,5,10-Tetrahydrophenazine-1-carboxylate => 5,10-Dihydrophenazine. Reaction R11572: (1R)-1,4,5,10-Tetrahydrophenazine-1-carboxylate + Oxygen <=> 5,10-Dihydrophenazine + Hydrogen peroxide + CO2. Non-enzymatic.
5,10-Dihydrophenazine => Phenazine. Reaction R11573: 5,10-Dihydrophenazine + Oxygen <=> Phenazine + Hydrogen peroxide. Non-enzymatic.
Phenazine-1-carboxylate => 1-Hydroxyphenazine. Reaction R11578: Phenazine-1-carboxylate + NADH + Oxygen + H+ <=> 1-Hydroxyphenazine + NAD+ + CO2 + H2O [EC 1.14.13.218]. Catalysed by 5-methylphenazine-1-carboxylate 1-monooxygenase (phzS, K20940).
Reaction R13729: (2-Aminobenzoyl)acetate <=> 2-Hydroxylaminobenzoylacetate. Catalysed by 2-aminobenzoylacetate monooxygenase (pqsL, K18004).

[Other compounds on the map]
2-Heptyl-4-hydroxyquinoline-N-oxide (C04284)

[Modules]
Pyocyanine biosynthesis, chorismate => pyocyanine (M00835)
PQS (Pseudomonas quinolone signal) biosynthesis, anthranilate (+ octanoyl-CoA) => HHQ => PQS (M01065)
PQS (Pseudomonas quinolone signal) degradation, HHQ => PQS => anthranilate (M01066)

[Related pathways]
Phenylalanine, tyrosine and tryptophan biosynthesis (map00400)

[References]
Xu N et al. Trapped intermediates in crystals of the FMN-dependent oxidase PhzG provide insight into the final steps of phenazine biosynthesis. Acta Crystallogr D Biol Crystallogr 69:1403-13 (2013) doi:10.1107/S0907444913008354
Pierson LS 3rd and Pierson EA. Metabolism and function of phenazines in bacteria: impacts on the behavior of bacteria in the environment and biotechnological processes. Appl Microbiol Biotechnol 86:1659-70 (2010) doi:10.1007/s00253-010-2509-3
Ahuja EG et al. PhzA/B catalyzes the formation of the tricycle in phenazine biosynthesis. J Am Chem Soc 130:17053-61 (2008) doi:10.1021/ja806325k
Mentel M et al. Of two make one: the biosynthesis of phenazines. Chembiochem 10:2295-304 (2009) doi:10.1002/cbic.200900323
Parsons JF et al. Structure of the phenazine biosynthesis enzyme PhzG. Acta Crystallogr D Biol Crystallogr 60:2110-3 (2004) doi:10.1107/S0907444904022474
Mavrodi DV et al. Functional analysis of genes for biosynthesis of pyocyanin and phenazine-1-carboxamide from Pseudomonas aeruginosa PAO1. J Bacteriol 183:6454-65 (2001) doi:10.1128/JB.183.21.6454-6465.2001
PubMed ids linked to this entry: 11591691, 15502343, 19053436, 19658148, 20352425, 23897464
